MNXR176954: RXN-7422.c

Reaction: sterculic acid = dihydrosterculate
Not balanced or not checked.

The same reaction in each source database:
- ModelSEED rxn24290 (RXN-7422.c): dihydrosterculate = 2 H+ + Sterculic acid
